Network: CXCR4-GNB/G-PLCB-PKC signaling pathway
KEGG network element N00413, Homo sapiens
Type: Reference

Definition:
CXCL12 -> CXCR4 -> GNB/G -> PLCB -> (Ca2+,DAG) -> PKC -> PTK2B -> (PTK2+BCAR1+CRK+PXN)

Steps:
1. CXCL12 activates CXCR4.
2. CXCR4 activates GNB/G (GNB1, GNB2, GNB3, GNB4, GNB5, GNG2, GNG3, GNG4, GNG5, GNG7, GNG8, GNG10, GNG11, GNG12, GNG13, GNGT1, GNGT2).
3. GNB/G activates PLCB (PLCB1, PLCB2, PLCB3, PLCB4).
4. PLCB leads to (Ca2+,DAG) (Calcium cation, Diacylglycerol).
5. (Ca2+,DAG) activates PKC (PRKCA, PRKCB, PRKCG).
6. PKC activates PTK2B.
7. PTK2B activates (PTK2+BCAR1+CRK+PXN).

Metabolites:
  Calcium cation (C00076)
  Diacylglycerol (C00165)

Genes:
  CXCL12; C-X-C motif chemokine ligand 12 (GeneID 6387)
  CXCR4; C-X-C motif chemokine receptor 4 (GeneID 7852)
  GNB1; G protein subunit beta 1 (GeneID 2782)
  GNB2; G protein subunit beta 2 (GeneID 2783)
  GNB3; G protein subunit beta 3 (GeneID 2784)
  GNB4; G protein subunit beta 4 (GeneID 59345)
  GNB5; G protein subunit beta 5 (GeneID 10681)
  GNG2; G protein subunit gamma 2 (GeneID 54331)
  GNG3; G protein subunit gamma 3 (GeneID 2785)
  GNG4; G protein subunit gamma 4 (GeneID 2786)
  GNG5; G protein subunit gamma 5 (GeneID 2787)
  GNG7; G protein subunit gamma 7 (GeneID 2788)
  GNG8; G protein subunit gamma 8 (GeneID 94235)
  GNG10; G protein subunit gamma 10 (GeneID 2790)
  GNG11; G protein subunit gamma 11 (GeneID 2791)
  GNG12; G protein subunit gamma 12 (GeneID 55970)
  GNG13; G protein subunit gamma 13 (GeneID 51764)
  GNGT1; G protein subunit gamma transducin 1 (GeneID 2792)
  GNGT2; G protein subunit gamma transducin 2 (GeneID 2793)
  PLCB1; phospholipase C beta 1 (GeneID 23236)
  PLCB2; phospholipase C beta 2 (GeneID 5330)
  PLCB3; phospholipase C beta 3 (GeneID 5331)
  PLCB4; phospholipase C beta 4 (GeneID 5332)
  PRKCA; protein kinase C alpha (GeneID 5578)
  PRKCB; protein kinase C beta (GeneID 5579)
  PRKCG; protein kinase C gamma (GeneID 5582)
  PTK2B; protein tyrosine kinase 2 beta (GeneID 2185)
  PTK2; protein tyrosine kinase 2 (GeneID 5747)
  BCAR1; BCAR1, Cas family scaffold protein (GeneID 9564)
  CRK; CRK proto-oncogene, adaptor protein (GeneID 1398)
  PXN; paxillin (GeneID 5829)

Network maps:
  Human cytomegalovirus (HCMV) (nt06167)

Pathways:
  Chemokine signaling pathway (hsa04062)

References:
  Busillo JM and Benovic JL. Regulation of CXCR4 signaling. Biochim Biophys Acta 1768:952-63 (2007) PMID:17169327
